A drug

Properties:
Formula: C10H14ClN. HCl
Exact mass: 219.0582
Mol weight: 220.14

Efficacy:
Appetite suppressant

Interactions:
Drug interaction

Class:
Gastrointestinal agent
DG01705  Anoretic
DG01704  Phenethylamine anorexic

The drug described above: Clortermine hydrochloride (USAN)
KEGG drug D03566
Also called: Voranil (TN)

Classification:
Drug groups > Gastrointestinal agent > DG01705  Anoretic > DG01704  Phenethylamine anorexic

Cross-references:
CAS: 10389-72-7
PubChem: 47205860
LigandBox: D03566
